Menaquinone biosynthesis in Burkholderia pseudomallei (strain 1106a)

Class: Quinol/quinone metabolism

Sub-pathway: menaquinol from 1,4-dihydroxy-2-naphthoate
Step 2 of 2: Ubiquinone/menaquinone biosynthesis C-methyltransferase UbiE, gene ubiE (BURPS1106A_0683), UniProt A3NRJ4, EC 2.1.1.163, 2.1.1.201
  a 2-demethylmenaquinol + S-adenosyl-L-methionine = a menaquinol + S-adenosyl-L-homocysteine + H(+) [RHEA:42640]
  a 2-methoxy-6-(all-trans-polyprenyl)benzene-1,4-diol + S-adenosyl-L-methionine = a 5-methoxy-2-methyl-3-(all-trans-polyprenyl)benzene-1,4-diol + S-adenosyl-L-homocysteine + H(+) [RHEA:28286]
  Function: Methyltransferase required for the conversion of demethylmenaquinol (DMKH2) to menaquinol (MKH2) and the conversion of 2-polyprenyl-6-methoxy-1,4-benzoquinol (DDMQH2) to 2-polyprenyl-3-methyl-6-methoxy-1,4-benzoquinol (DMQH2).
  Evidence for the pathway: by sequence model
